Reactions and enzymes of one metabolic pathway
- copalyl diphosphate synthase (EC 5.5.1.12); ent-copalyl diphosphate synthase (EC 5.5.1.13) [Arabidopsis thaliana GA1]; syn-copalyl-diphosphate synthase (EC 5.5.1.14): geranylgeranyl diphosphate = (+)-copalyl diphosphate
   note: subsequently R05092; natural substrates
   ids: KEGG R02068,R06298,R06312; MetaCyc 5.5.1.13-RXN,RXN-4861,RXN-8528; BRENDA BR40507,BR44349,BS386478
-  (EC 1.14.13): H+ + neoabietadiene + NADPH + dioxygen = neoabietadienol + NADP+ + H2O
   note: natural substrates
   ids: MetaCyc RXN-8519
-  (EC 1.14.13): H+ + neoabietadienol + NADPH + dioxygen = neoabietadiene-diol + NADP+ + H2O
   note: natural substrates
   ids: MetaCyc RXN-8520
-  (EC 1.14.13): neoabietadienal + NADPH + dioxygen = neoabietate + NADP+ + H2O
   note: natural substrates
   ids: MetaCyc RXN-8522
- neoabietadiene synthase (EC 4.2.3.132): (+)-copalyl diphosphate = neoabietadiene + diphosphate
   note: natural substrates
   ids: KEGG R06303; MetaCyc RXN-8512; BRENDA BR50207
- no enzyme assigned: neoabietadiene-diol = neoabietadienal + H2O
   note: natural substrates
   ids: MetaCyc RXN-8521
Gene names in square brackets are Swiss-Prot proteins with that EC number.

Pathway: neoabietic acid biosynthesis (MetaCyc pathway; reactions matched in BKMS-react)